Vascular endothelial growth factor receptor 1 (FLT1, UniProt P17948)

Organism: Homo sapiens
EC: 2.7.10.1

Function
Receptor for VEGF, VEGFB and PGF. Has a tyrosine-protein kinase activity. The VEGF-kinase ligand/receptor signaling system plays a key role in vascular development and regulation of vascular permeability. Isoform SFlt1 may have an inhibitory role in angiogenesis